Staphylococcus phage HNH endonuclease
KEGG ortholog K27455
